Regulon: BirA regulon
Species: Staphylococcus saprophyticus subsp. saprophyticus ATCC 15305
Database: RegPrecise 3
Biological process: Biotin biosynthesis
Effector: Biotin
Regulator family: BirA
Regulator locus tag: SSP1288
Regulog: BirA - Staphylococcaceae
Regulator type: Transcription factor
Regulation mode: repressor
Size: 6 genes in 2 operons
Method: comparative genomics reconstruction; positions are relative to the first gene's start codon

Regulated operons:
- yhfT-yhfS-SA0535-SA0536. Site: AATGTTAACATATTTGTTATGAAGGTTAACAAA at -49 (score 6.6). Genes: yhfT (SSP2146): putative long chain fatty acid-CoA ligase; yhfS (SSP2145): putative acetyl-CoA c-acetyltransferase; SA0535 (SSP2144): hypothetical protein; SA0536 (SSP2143): hypothetical protein.
- bioY-SA2076. Site: AATGTAAACTTTTTATTTTTTAAAGTTTACATT at -67 (score 8.1). Genes: bioY (SSP0625): biotin transporter BioY; SA2076 (SSP0626): putative acetyltransferase.
